Fatty acid degradationm in Acinetobacter baumannii ATCC 19606 = CIP 70.34 = JCM 6841
Subsystem of Curated model of A. baumannii ATCC 19606 (BioModels MODEL2406250008), a genome-scale metabolic model of Acinetobacter baumannii ATCC 19606 = CIP 70.34 = JCM 6841. It holds 3 reactions and 7 genes.

1. Butanoyl-CoA:acetyl-CoA C-butanoyltransferase (R01177), EC 2.3.1.9, 2.3.1.16
   3-Oxohexanoyl-CoA + CoA -> Acetyl-CoA + Butanoyl-CoA  (cytoplasm)
   Genes: PROKKA_02587 or PROKKA_02947 or PROKKA_01698 or PROKKA_01707

2. 2-Methylmaleate hydratase (R03898), EC 4.2.1.35
   2-Methylmaleate + H2O -> D-Erythro-3-Methylmalate  (cytoplasm)
   Genes: PROKKA_00712 and PROKKA_00711

3. (2R,3S)-3-Methylmalate:NAD+ oxidoreductase (R00994), EC 1.1.1.85
   D-Erythro-3-Methylmalate + NAD+ -> 2-Oxobutanoate + CO2 + NADH + H+  (cytoplasm)
   Genes: PROKKA_00709

Genes: PROKKA_02587, PROKKA_02947, PROKKA_01698, PROKKA_01707, PROKKA_00712, PROKKA_00711, PROKKA_00709